Reaction: Tetracosatetraenoyl carnitine (MNXM9141) [side 1] = Tetracosatetraenoyl carnitine (MNXM9141) [side 2]
Mass and charge balanced. Transport between compartments.

The same reaction in each source database:
- BiGG: Tetracosatetraenoyl carnitine [mitochondrion] = Tetracosatetraenoyl carnitine [cytosol]

Names: Transport into the mitochondria (carnitine)

Source identifiers: BiGG TETTET6CRNt
MetaNetX MNXR104794
